urease accessory protein
KEGG ortholog K03189
Symbol: ureG

## Functional classification
KEGG Orthology (KO) > Not Included in Pathway or Brite > Unclassified: genetic information processing > Protein processing

## Genes in model organisms
Arabidopsis thaliana (thale cress): UREG
Schizosaccharomyces pombe (fission yeast): ure7
Oryza sativa japonica (Japanese rice): AtUREG
Mycobacterium tuberculosis H37Rv: ureG
Pseudomonas aeruginosa PAO1: ureG
Synechocystis sp. PCC 6803: ureG

## Cross-references
COG: COG0378

## References
Witte CP et al. Identification of three urease accessory proteins that are required for urease activation in Arabidopsis. Plant Physiol 139:1155-62 (2005) PMID:16244137
